trans-methoxy-meroacyl-pks13 (cpd28640) in ModelSEED biochemistry

MetaCyc trans-methoxy-meroacyl-pks13

Formed in:
- CPD1G-252 + 2-carboxyl-cerotoyl-CoA <=> CoA + AMP + 2-carboxyl-cerotoyl-pks13 + trans-methoxy-meroacyl-pks13 (rxn26614, EC 2.1.1.-)
Consumed in:
- trans-methoxy-meroacyl-pks13 <=> trans-methoxy-meroacyl-pks13-ks (rxn26708, EC 2.1.1.-)